Organism: Nodulisporium sp. JNvid
Core enzymes: none

Genes, in cluster order
- vidA (AVY05508.1): cytochrome P450 monooxygenase VidA
- vidB (AVY05509.1): major facilitator superfamily transporter VidB
- vidC (AVY05510.1): Bet v1-like protein VidC
- vidD (AVY05511.1): cytochrome P450 monooxygenase VidD
- vidE (AVY05512.1): cytochrome P450 monooxygenase VidE
- vidF (AVY05513.1): FAD-dependent monooxygenase VidF
- vidG (AVY05514.1): cytochrome P450 monooxygenase VidG
- vidH (AVY05515.1): short-chain dehydrogenase/reductase VidH
- vidI (AVY05516.1): Bet v1-like protein VidI
- vidJ (AVY05517.1): FAD-linked oxidoreductase VidJ
- vidK (AVY05518.1): cytochrome P450 monooxygenase VidK
- vidL (AVY05519.1): major facilitator superfamily transporter VidL
- vidM (AVY05520.1): short-chain dehydrogenase/reductase VidM
- vidN (AVY05521.1): hypothetical protein VidN
- vidO (AVY05522.1): short-chain dehydrogenase/reductase VidO
- vidP (AVY05523.1): alpha/beta hydrolase VidP
- vidQ (AVY05524.1): glyoxalase-like dehydrogenase VidQ
- vidR (AVY05525.1): cytochrome P450 monooxygenase VidR
- vidS (AVY05526.1): dehydratase VidS

References: PMID 29743477, doi:10.1038/s41467-018-04298-2

The cluster makes demethoxyviridin (FunBGCs FBGC00470).